CUL1
Organism: Homo sapiens
Modification: ubiquitination
Protein name: Cullin-1

Substrates and sites (the sources may list a subunit or partner of the modifying enzyme):
NHEJ1: Thr181 [SIGNOR; PMID 25661488]
RAD51: Lys58 [SIGNOR; PMID 25585578]; Lys64 [SIGNOR; PMID 25585578]
XRCC4: Lys296 [SIGNOR; PMID 26774286]